bezoyl-CoA:L-ornithine N-benzoyltransferase
KEGG reaction R00664

Equation
2 Benzoyl-CoA + L-Ornithine <=> 2 CoA + N2,N5-Dibenzoyl-L-ornithine

Compounds
CoA (C00010, C21H36N7O16P3S)
L-Ornithine (C00077, C5H12N2O2)
Benzoyl-CoA (C00512, C28H40N7O17P3S)
N2,N5-Dibenzoyl-L-ornithine (C03712, C19H20N2O4)

Substrate-product pairs
CoA / Benzoyl-CoA (RC00004)
L-Ornithine / N2,N5-Dibenzoyl-L-ornithine (RC00352)

Enzymes
ornithine N-benzoyltransferase (EC 2.3.1.127)

Cross-references
RHEA: 16932
